C5-Branched dibasic acid metabolism

ModelSEED model template for mycobacteria. Each reaction is followed by the functional roles that bring it into a model.

L-threo-3-Methylaspartate <=> L-Glutamate (rxn00195; conditional)
2-Oxoglutarate + L-threo-3-Methylaspartate <=> L-Glutamate + Methyloxaloacetate (rxn02976; gapfilling)
CO2 + 2-Oxobutyrate <=> H+ + Methyloxaloacetate (rxn00736; conditional)
S-Citramalate <=> Pyruvate + Acetate (rxn00234; conditional)
Acetyl-CoA + S-Citramalate <=> Acetate + L-Citramalyl-CoA (rxn02257; conditional)
L-Citramalyl-CoA <=> H2O + Itaconyl-CoA (rxn01805; conditional)
ATP + CoA + Itaconate <=> ADP + Phosphate + Itaconyl-CoA (rxn01731; conditional)
Succinyl-CoA + Itaconate <=> Succinate + Itaconyl-CoA (rxn01734; conditional)
CoA + H+ + 2-Hydroxyglutarate <=> H2O + Glyoxalate + Propionyl-CoA (rxn00680; conditional)
H2O + Glyoxalate + Propionyl-CoA => CoA + H+ + (R)-2-Hydroxyglutarate (rxn15092; gapfilling)
H+ + cis-Aconitate <=> CO2 + Itaconate (rxn01605; conditional)
Succinyl-CoA + S-Citramalate <=> Succinate + L-Citramalyl-CoA (rxn02258; conditional)
S-Citramalate <=> H2O + Mesaconate (rxn02622; conditional)
  requires: (S)-2-methylmalate dehydratase (EC 4.2.1.34)
H2O + Mesaconate <=> L-threo-3-Methylmalate (rxn02623; gapfilling)
CoA + H+ + Mesaconate <=> H2O + Mesaconyl-CoA (rxn02624; gapfilling)
L-threo-3-Methylaspartate <=> NH3 + Mesaconate (rxn02625; conditional)
H2O + Citraconate <=> D-threo-3-Methylmalate (rxn02750; gapfilling)
ATP + NH3 + 4-Methylene-L-glutamate <=> PPi + AMP + H+ + 4-Methylene-L-glutamine (rxn01956; conditional)
H2O + 4-Methylene-L-glutamine <=> NH3 + 4-Methylene-L-glutamate (rxn01957; conditional)
H2O + Glyoxalate + Propionyl-CoA => CoA + H+ + (S)-2-Hydroxyglutarate (rxn15093; gapfilling)